EC 3.5.3.14: amidinoaspartase (BRENDA)
Reaction: N-amidino-L-aspartate + H2O = L-aspartate + Urea
Class: Hydrolases > Acting on carbon-nitrogen bonds, other than peptide bonds > In linear amidines
Synonyms: amidinoaspartic amidinohydrolase, N-amidino-L-aspartic acid amidinohydrolase, Mn2+-dependent amidinoaspartase

Protein:
- Pseudomonas putida, no activity in Pseudomonas chlororaphis, no activity in Pseudomonas chlororaphis ATCC 9446 [Milstien 1972, Yorifuji 1986]
- C-32; Pseudomonas putida, Pseudomonas putida C-32 [Yorifuji 1986]
- fluorescent Pseudomonas; Pseudomonas chlororaphis [Milstien 1972, Yorifuji 1986]

Natural substrates and products:
- N-amidino-L-aspartic acid -> L-aspartic acid + urea; Pseudomonas putida, Pseudomonas chlororaphis, Pseudomonas putida C-32 [Milstien 1972, Yorifuji 1986]

Substrates and products:
- C-32, guanidinoacetate, 3-guanidinopropionate, 4-guanidinobutyrate, 5-guanidinovalerate, 6-guanidinocaproate, 2-guanidinoethylsulfate, taurocyamine, 4-guanidino-3-hydroxybutyrate, L-arginine, DL-N-acetylarginine, DL-2-guanidinoisobutyrate, N-amidinoalanine, methylguanidine, guanidine and creatine are no substrates; Pseudomonas putida, Pseudomonas putida C-32 [Yorifuji 1986]
- N-amidino-D-aspartate, 3-guanidinopropionic acid, 4-guanidinobutyric acid, 2-amino-4-guanidinopropionic acid, agmatine, arginine, N-acetyl-arginine, creatinine, guanidinoacetic acid are no substrates; Pseudomonas chlororaphis [Milstien 1972]
- enzyme is specific for the L-isomer; Pseudomonas chlororaphis [Milstien 1972, Yorifuji 1986]
- guanidinoglutaric acid + H2O -> ?; Pseudomonas chlororaphis [Milstien 1972]
- N-amidino-L-aspartic acid + H2O -> L-aspartic acid + urea; Pseudomonas putida, Pseudomonas chlororaphis, Pseudomonas putida C-32 [Milstien 1972, Yorifuji 1986]
- N-amidino-L-glutamate + H2O -> L-glutamic acid + urea; Pseudomonas putida, Pseudomonas chlororaphis [Milstien 1972]

Metals and ions:
- Co2+; Pseudomonas putida, Pseudomonas chlororaphis [Milstien 1972, Yorifuji 1986]
- Co2+ (C-32, 27% of the activation with Mn2+); Pseudomonas putida [Yorifuji 1986]
- Co2+ (temperature-dependent activation); Pseudomonas chlororaphis [Milstien 1972]
- Mn2+ (C-32, specifically activation); Pseudomonas putida [Yorifuji 1986]

Inhibitors (-):
- aspartic acid (competitive inhibition); Pseudomonas chlororaphis [Milstien 1972]
- EDTA; Pseudomonas chlororaphis [Yorifuji 1986]
- Urea (competitive inhibition); Pseudomonas chlororaphis [Milstien 1972]

KM:
- 0.0094 mM for N-amidino-L-aspartate (C-32, activation with Mn2+); Pseudomonas putida [Yorifuji 1986]
- 0.21 mM for N-amidino-L-aspartate (C-32 , activation with Co2+); Pseudomonas putida [Yorifuji 1986]
- 10.3 mM for N-amidino-L-aspartate (C-32); Pseudomonas putida [Yorifuji 1986]
- 2.4 mM for N-amidino-L-aspartate (HEPES buffer, pH 8, assay method B); Pseudomonas chlororaphis [Milstien 1972]
- 20 mM for N-amidino-L-aspartate (phosphate buffer); Pseudomonas chlororaphis [Milstien 1972]
- 8.3 mM for N-amidino-L-aspartate (HEPES buffer, pH 8, assay method A); Pseudomonas chlororaphis [Milstien 1972]

Specific activity:
- 27.9 µmol/min/mg; Pseudomonas chlororaphis [Yorifuji 1986]
- 9.73 µmol/min/mg; Pseudomonas chlororaphis [Milstien 1972]

Subunits:
- pentamer (5 * 39800, C-32, SDS-PAGE); Pseudomonas putida [Yorifuji 1986]

Molecular weight:
- 240000 Da (C-32, gel filtration); Pseudomonas putida [Yorifuji 1986]
- 300000 Da; Pseudomonas chlororaphis [Yorifuji 1986]
- 300000 Da (gel filtration); Pseudomonas chlororaphis [Milstien 1972]
- 39800 Da (5 * 39800, C-32, SDS-PAGE); Pseudomonas putida [Yorifuji 1986]

pH optimum:
- 8; Pseudomonas chlororaphis [Milstien 1972]
- 9-10 (C-32); Pseudomonas putida [Yorifuji 1986]

Thermal stability:
- 40-50 °C (incubation at 40°C results in rapid activation, prolonged incubation causes irreversible loss of activity, incubation at 50°C 90% of the initial enzyme activity lost within 10 min); Pseudomonas chlororaphis [Milstien 1972]

Storage:
- -15°C, stable for several months; Pseudomonas chlororaphis [Milstien 1972]

Application:
- medicine (test for N-amidino-L-aspartate in the urine of uremic patients); Pseudomonas chlororaphis [Milstien 1972, Yorifuji 1986]

Names used:
- Mn2+-dependent amidinoaspartase; Pseudomonas chlororaphis [Yorifuji 1986]

References:
[Milstien 1972] Milstien, S.; Goldman, P. Metabolism of guanidinosuccinic acid. I. Characterization of a specific amidinohydrolase from Pseudomonas chlororaphis (1972), J. Biol. Chem., 247, 6280-6283.
[Yorifuji 1986] Yorifuji, T.; Furuyoshi, S. Mn2+ dependent amidinoaspartase in Pseudomonas putida (1986), Agric. Biol. Chem., 50, 1327-1328.